Pathway figure: DARPP-32 regulatory pathways
Paper: A mathematical tool for exploring the dynamics of biological networks. Paolo E. Barbano, et al. Proc Natl Acad Sci U S A. 2007 Dec 4;104(49):19169-19174. PMC2148263, Fig. 1
Automatic matches of the figure's words to Homo sapiens gene names (unchecked): ADCY3, PRKACA, PLCZ1, PLCG2, PLCD1, PRKACG, PLCD4, PRKAR1A, CSNK2A1, ADCY10, PRKACB, TPK1, ADCY2, PLCB1, PRKAR1B, DOCK11, ADCY5, ADCY1, PLCB4, ADCY8, PLCE1, PLCB2, PLCD3, GNA14, COCH, CSNK2A2, PLCG1, ADCY7, GNAQ, ADCY9, ADCY4, PLCB3, PRKAR2B, CSNK1A1, ADCY6, PRKAR2A, GNA11, GNA15, AVPR2, CDK5, CSNK2B, PPP1R1B

Caption: DARPP-32 regulatory pathways. (A) Simplified view of DARPP-32 pathway. The dopamine and glutamate cascades are shown on Left and Right (red and green), respectively. A partial view of the states of phosphorylation of DARPP-32 is shown in Center (blue). (B) Phosphorylation and dephosphorylation states of DARPP-32. DARPP-32 is phosphorylated at Thr-34 by PKA, at Thr-75 by cdk5, at Ser-97 by CK2, and at Ser-130 by CK1. Phospho-Thr-34 is preferentially dephosphorylated by PP-2B (or calcineurin); phospho-Thr-75 is preferentially dephosphorylated by PP-2A; phospho-Ser-130 is preferentially dephosphorylated by PP-2C; the phosphatase for phospho-Ser-97 is not yet characterized. Green arrow indicates positive effect; red arrows indicate negative effects. [Adapted from Nairn et al. ().] (C) Detailed view of DARPP-32 subnetwork. Shown are the various states of phosphorylation allowed in our model.
